Regulated cell death (RCD) in cancer: key pathways and targeted therapies
Regulated cell death (RCD) in cancer: key pathways and targeted therapies. Fu Peng, et al. Signal Transduct Target Ther. 2022;7:286. PMC9376115, F2

Small-molecule compounds targeting apoptosis-related pathways in cancer. There are two core apoptosis pathways, intrinsic and extrinsic. The extrinsic pathway is initiated by multiple death receptors, such as TNFR1, Fas, and DR4/5. The intrinsic pathway is mediated by Bcl-2 family proteins. Activation of either pathway ultimately triggers a cascade of caspases, thus inducing caspase-dependent nucleosome fragmentation leading to cell death. In addition, NF-κB, JAK-STAT3, and MAPKs signaling pathways play an essential role in regulating cell apoptosis

Possible Homo sapiens genes, matched automatically to the figure's text: TRADD, TRAF2, FAS, FADD, BID, BAX, STAT3
Possible Mus musculus genes, matched automatically to the figure's text: Tradd, Traf2, Rip, Fasl, Fas, Fadd, Bid, Bax, Stat3
